CD5 (CD5 molecule)
Signalling relations curated in SPIKE. Organism: Homo sapiens.

Interacts with: PTPN6 [PMID 10082557]; ZAP70 [PMID 9378960]; CD72 (Y2H) [PMID 17145710]